Hepatic production of S-nitrosoglutathione may positively impact insulin sensitive tissues through modulation of the insulin signaling pathway
S-Nitrosoglutathione Reverts Dietary Sucrose-Induced Insulin Resistance. Inês Sousa-Lima, et al. Antioxidants (Basel). 2020 Sep;9(9):870. PMC7555592, Figure 5

Hepatic production of S-nitrosoglutathione may positively impact insulin sensitive tissues through modulation of the insulin signaling pathway. Abbreviations: GSH—glutathione, GSNO—S-nitrosoglutathione, NO—nitric oxide.

Automatic matches of the figure's words to Homo sapiens gene names (unchecked): AKT2, AKT3, AKT1, SLC2A4, IRS1
